# D-glycero-alpha-D-manno-Heptose 1-phosphate
KEGG compound C19880

Properties:
  Formula: C7H15O10P
  Exact mass: 290.0403
  Mol weight: 290.16

Reactions:
  D-glycero-alpha-D-manno-Heptose 1,7-bisphosphate + H2O <=> D-glycero-alpha-D-manno-Heptose 1-phosphate + Orthophosphate (R09771, EC 3.1.3.83)
  D-glycero-alpha-D-manno-Heptose 1-phosphate + GTP <=> GDP-D-glycero-alpha-D-manno-heptose + Diphosphate (R09772, EC 2.7.7.71)

Pathways:
  O-Antigen nucleotide sugar biosynthesis (map00541)
  Metabolic pathways (map01100)
  Biosynthesis of nucleotide sugars (map01250)

Modules:
  GDP-DDmanHep biosynthesis, sedoheptulose-7P => GDP-DDmanHep (M01028)

Cross-references:
  PubChem: 135626346
